Organism: Arthrobacter sp. (strain FB24)

Member: Pyridoxal 5'-phosphate synthase subunit PdxT, gene pdxT (Arth_2305), UniProt A0JXB5, EC 4.3.3.6, 3.5.1.2
  aldehydo-D-ribose 5-phosphate + D-glyceraldehyde 3-phosphate + L-glutamine = pyridoxal 5'-phosphate + L-glutamate + phosphate + 3 H2O + H(+) [RHEA:31507]
  L-glutamine + H2O = L-glutamate + NH4(+) [RHEA:15889]
  Function: Catalyzes the hydrolysis of glutamine to glutamate and ammonia as part of the biosynthesis of pyridoxal 5'-phosphate. The resulting ammonia molecule is channeled to the active site of PdxS.
  Evidence for the pathway: by sequence model

Pathway: pyridoxal 5'-phosphate biosynthesis (cofactor biosynthesis) in Arthrobacter sp. (strain FB24).
